arabinose-5-phosphate isomerase
EC 5.3.1.13
Class: Isomerases > Intramolecular oxidoreductases > Interconverting aldoses and ketoses, and related compounds
Systematic name: D-arabinose-5-phosphate aldose-ketose-isomerase
Also called: kdsD (gene name); gutQ (gene name); arabinose phosphate isomerase; phosphoarabinoisomerase; D-arabinose-5-phosphate ketol-isomerase

Reaction:
D-arabinose 5-phosphate = D-ribulose 5-phosphate

Reactions in KEGG:
D-Arabinose 5-phosphate <=> D-Ribulose 5-phosphate (R01530)

Substrates:
D-arabinose 5-phosphate

Products:
D-ribulose 5-phosphate

Pathways:
O-Antigen nucleotide sugar biosynthesis (map00541)
Metabolic pathways (map01100)

Comment:
The enzyme is involved in the pathway for synthesis of 3-deoxy-D-manno-octulosonate (Kdo), a component of bacterial lipopolysaccharides and plant call walls.

Orthologs:
arabinose-5-phosphate isomerase (kdsD, kpsF, K06041): Arabidopsis SETH3; E. coli kdsD
arabinose 5-phosphate isomerase (gutQ, K02467): E. coli gutQ

History:
EC 5.3.1.13 created 1965

References:
Volk WA. Purification and properties of phosphoarabinoisomerase from Propionibacterium pentosaceum. J Biol Chem 235:1550-1553 (1960)
Lim R and Cohen SS. D-phosphoarabinoisomerase and D-ribulokinase in Escherichia coli. J Biol Chem 241:4304-15 (1966) PMID:5332197
Meredith TC and Woodard RW. Identification of GutQ from Escherichia coli as a D-arabinose 5-phosphate isomerase. J Bacteriol 187:6936-42 (2005) PMID:16199563
Gourlay LJ et al. Probing the active site of the sugar isomerase domain from E. coli arabinose-5-phosphate isomerase via X-ray crystallography. Protein Sci 19:2430-9 (2010) PMID:20954237
Chiu HJ et al. Structural analysis of arabinose-5-phosphate isomerase from Bacteroides fragilis  and functional implications. Acta Crystallogr D Biol Crystallogr 70:2640-51 (2014) PMID:25286848
